Possible Homo sapiens genes, matched automatically to the figure's text: ALDH1A1, ALDH2, ALDH3A1, ALDH1A3, ALDH3B1, ALDH9A1, ALDH3A2, ALDH7A1, ALDH5A1, ALDH1A2, HCAR2, FFAR3, FFAR2, HDAC6, HDAC5, SIRT2, SIRT5, SIRT4, SIRT3, SIRT1, HDAC1, HDAC2, SIRT7, SIRT6, HDAC7, HDAC8, HDAC11, HDAC10, HDAC3, HDAC9, HDAC4, CD79A, IL10, IL18, IL1B, IL6, NELFCD, TNF

Caption: Immunomodulating effects of SCFAs. SCFAs regulate the gut barrier integrity by promoting intestinal epithelial cell secretion of IL-18, mucin, antimicrobial peptides, and upregulating the expression of tight junctions. In addition, SCFAs (a) induce neutrophils chemotaxis to inflammatory sites and enhance their ability of phagocytosis; (b) regulate the T cell functions through both GPCR pathway and inhibition of HDAC (histone deacetylases); (c) regulate the differentiation and functionality of Th17, Th1, and Tregs; (d) inhibit intestinal macrophage generation of proinflamamtory cytokines through inhibition of HDAC; (e) induce intestinal IgA production of B cells.
Paper: Immunomodulating Activity and Therapeutic Effects of Short Chain Fatty Acids and Tryptophan Post-biotics in Inflammatory Bowel Disease. Edda Russo, et al. Front Immunol. 2019;10:2754. PMC6883404, F1
Pathway figure: Immunomodulating effects of SCFAs
